ndufb11 (ZFIN:ZDB-GENE-050309-25)
GO-CAM causal activity model. Organism: Danio rerio.

Annotated activities:
- ndufb11 acts causally upstream of or within heart development [PMID 25921236]
- ndufb11 acts causally upstream of or within vasculature development [PMID 25921236]
- ndufb11 has no recorded molecular function [GO_REF:0000015]